3'-isoLM1 (cpd21538) in ModelSEED biochemistry

Synonyms: IV3-a-Neu5Ac-Lc4Cer; sLc4Cer

KEGG G00047

Formed in:
- CMP-N-acetylneuraminate + Lc4Cer <=> CMP + 3'-isoLM1 (rxn39623)
Consumed in:
- GDP-L-fucose + 3'-isoLM1 <=> GDP + Fuc-3'-isoLM1 (rxn39629)